Relations of Homo sapiens MC4R in PhosphoSitePlus, through Pathway Commons

MC4R has its phosphorylation controlled by PRKACA [PMID 12639913, 22544740].